Type: synthetic organic

Targets:
1. mitogen-activated protein kinase kinase 4 [MAP2K4] (inhibitor, inhibition, selective; pIC50 7.1; human; PMID 40643363)
2. ribosomal protein S6 kinase A6 [RPS6KA6] (inhibitor, inhibition; pIC50 5.5; human; PMID 40643363)

Ligand: compound 39 [PMID: 40643363]